Pathway figure: Bioactive Compounds from Terrestrial and Marine-Derived Fungi of the Genus Neosartorya
Paper: Bioactive Compounds from Terrestrial and Marine-Derived Fungi of the Genus Neosartorya . Joana D. M. de Sá, et al. Molecules. 2022 Apr;27(7):2351. PMC9000665, F29
Candidate Homo sapiens genes, from OCR of the figure and alias matching: INPP5E

Caption: Proposed biosynthetic pathway for 199.
